RPL11: innate immunity interactions
Curated in InnateDB. Organism: Homo sapiens.

- EEB physically associates with RPL11 (physical association). anti bait coimmunoprecipitation, epithelial cell, prostate gland, PMID 24457600